Organism: Ehrlichia chaffeensis (strain ATCC CRL-10679 / Arkansas)

Member: Phosphomethylpyrimidine synthase, gene thiC (ECH_0798), UniProt Q2GG37, EC 4.1.99.17
  5-amino-1-(5-phospho-beta-D-ribosyl)imidazole + S-adenosyl-L-methionine = 4-amino-2-methyl-5-(phosphooxymethyl)pyrimidine + CO + 5'-deoxyadenosine + formate + L-methionine + 3 H(+) [RHEA:24840]
  Cofactors: [4Fe-4S] cluster
  Evidence for the pathway: by sequence model

Pathway: thiamine diphosphate biosynthesis (cofactor biosynthesis) in Ehrlichia chaffeensis (strain ATCC CRL-10679 / Arkansas).
